Pathway figure: Keratinization at a glance
Paper: The KEAP1/NRF2 Signaling Pathway in Keratinization. Yosuke Ishitsuka, et al. Antioxidants (Basel). 2020 Aug;9(8):751. PMC7465315, F1
Possible Homo sapiens genes, matched automatically to the figure's text: TGM1, TGM3, AIR
Possible Mus musculus genes, matched automatically to the figure's text: sc, sb, Tgm1, Tgm3

Caption: Keratinization at a glance. A thiol (-SH) gradient through the epidermis provides unparalleled cytoprotection. Following a microenvironmental rise in Ca2+, TGMs catalyze ε-(γ-glutamyl) lysine (protein-protein) cross-linkages and ester (lipid-protein) cross-linkages above the SS. Upon exposure to the ambient air, the keratinocyte cytoskeleton undergoes extensive disulfide formation in the SG and stabilizes corneocytes.
